# ATP8B1-TMEM30A (Phospholipid-transporting ATPase IC, O43520, Q9NV96), Homo sapiens

Lipid metabolism enzyme curated in SwissLipids (SLC:000000011). Curated reactions: 1.

- H2O + ATP + 1,2-diacyl-sn-glycero-3-phospho-L-serine => ADP + 1,2-diacyl-sn-glycero-3-phospho-L-serine + H+ + phosphate [RHEA:38568]